Archaeosine-tRNA biosynthesis in Methanosarcina mazei (strain ATCC BAA-159 / DSM 3647 / Goe1 / Go1 / JCM 11833 / OCM 88) (Methanosarcina frisia)

Class: tRNA modification

Member: tRNA-guanine(15) transglycosylase, gene tgtA (MM_1101), UniProt Q8PXW5, EC 2.4.2.48
  guanosine(15) in tRNA + 7-cyano-7-carbaguanine = 7-cyano-7-carbaguanosine(15) in tRNA + guanine [RHEA:43164]
  Cofactors: Zn(2+)
  Evidence for the pathway: by sequence model
